sabeluzole
organism not stated, Comparative Toxicogenomics Database, MeSH C055163

Effects on cell and tissue processes:
- sabeluzole analog results in decreased lipid catabolic process (PMID 8767342)
- sabeluzole results in increased neuron projection development, in Sympathetic Nervous System, Neural Crest (PMID 21551650)
